Pindolol
Cavia, Comparative Toxicogenomics Database, MeSH D010869

Interactions in context:
- Pindolol binds to and results in decreased activity of ADRB1 protein (PMID 2888869)
